4-(5-benzo(1,3)dioxol-5-yl-4-pyridin-2-yl-1H-imidazol-2-yl)benzamide (part 7 of 119)
Homo sapiens, Comparative Toxicogenomics Database, MeSH C459179

- [NOG protein co-treated with Valproic Acid co-treated with dorsomorphin co-treated with 4-(5-benzo(1,3)dioxol-5-yl-4-pyridin-2-yl-1H-imidazol-2-yl)benzamide] results in increased expression of ARHGAP28 mRNA (PMID 27188386)
- [NOG protein co-treated with entinostat co-treated with dorsomorphin co-treated with 4-(5-benzo(1,3)dioxol-5-yl-4-pyridin-2-yl-1H-imidazol-2-yl)benzamide] results in decreased expression of ARHGAP29 mRNA (PMID 27188386)
- [NOG protein co-treated with Valproic Acid co-treated with dorsomorphin co-treated with 4-(5-benzo(1,3)dioxol-5-yl-4-pyridin-2-yl-1H-imidazol-2-yl)benzamide] results in increased expression of ARHGAP29 mRNA (PMID 27188386)
- [LDN 193189 co-treated with 4-(5-benzo(1,3)dioxol-5-yl-4-pyridin-2-yl-1H-imidazol-2-yl)benzamide co-treated with FGF2 protein] results in increased expression of ARHGAP35 protein (PMID 37664457)
- [NOG protein co-treated with entinostat co-treated with dorsomorphin co-treated with 4-(5-benzo(1,3)dioxol-5-yl-4-pyridin-2-yl-1H-imidazol-2-yl)benzamide] results in increased expression of ARHGAP42 mRNA (PMID 27188386)
- [NOG protein co-treated with Phenylmercuric Acetate co-treated with dorsomorphin co-treated with 4-(5-benzo(1,3)dioxol-5-yl-4-pyridin-2-yl-1H-imidazol-2-yl)benzamide] results in increased expression of ARHGAP42 mRNA (PMID 27188386)
- [NOG protein co-treated with Phenylmercuric Acetate co-treated with dorsomorphin co-treated with 4-(5-benzo(1,3)dioxol-5-yl-4-pyridin-2-yl-1H-imidazol-2-yl)benzamide] results in decreased expression of ARHGAP45 mRNA (PMID 27188386)
- [NOG protein co-treated with entinostat co-treated with dorsomorphin co-treated with 4-(5-benzo(1,3)dioxol-5-yl-4-pyridin-2-yl-1H-imidazol-2-yl)benzamide] results in decreased expression of ARHGAP5 mRNA (PMID 27188386)
- [NOG protein co-treated with Panobinostat co-treated with dorsomorphin co-treated with 4-(5-benzo(1,3)dioxol-5-yl-4-pyridin-2-yl-1H-imidazol-2-yl)benzamide] results in decreased expression of ARHGAP5 mRNA (PMID 27188386)
- [NOG protein co-treated with trichostatin A co-treated with dorsomorphin co-treated with 4-(5-benzo(1,3)dioxol-5-yl-4-pyridin-2-yl-1H-imidazol-2-yl)benzamide] results in decreased expression of ARHGAP5 mRNA (PMID 27188386)
- [NOG protein co-treated with Valproic Acid co-treated with dorsomorphin co-treated with 4-(5-benzo(1,3)dioxol-5-yl-4-pyridin-2-yl-1H-imidazol-2-yl)benzamide] results in decreased expression of ARHGAP5 mRNA (PMID 27188386)
- [NOG protein co-treated with Phenylmercuric Acetate co-treated with dorsomorphin co-treated with 4-(5-benzo(1,3)dioxol-5-yl-4-pyridin-2-yl-1H-imidazol-2-yl)benzamide] results in increased expression of ARHGAP5-AS1 mRNA (PMID 27188386)
- [NOG protein co-treated with Panobinostat co-treated with dorsomorphin co-treated with 4-(5-benzo(1,3)dioxol-5-yl-4-pyridin-2-yl-1H-imidazol-2-yl)benzamide] results in increased expression of ARHGAP6 mRNA (PMID 27188386)
- [NOG protein co-treated with trichostatin A co-treated with dorsomorphin co-treated with 4-(5-benzo(1,3)dioxol-5-yl-4-pyridin-2-yl-1H-imidazol-2-yl)benzamide] results in increased expression of ARHGAP6 mRNA (PMID 27188386)
- [NOG protein co-treated with Valproic Acid co-treated with dorsomorphin co-treated with 4-(5-benzo(1,3)dioxol-5-yl-4-pyridin-2-yl-1H-imidazol-2-yl)benzamide] results in increased expression of ARHGAP6 mRNA (PMID 27188386)
- [NOG protein co-treated with Vorinostat co-treated with dorsomorphin co-treated with 4-(5-benzo(1,3)dioxol-5-yl-4-pyridin-2-yl-1H-imidazol-2-yl)benzamide] results in increased expression of ARHGAP6 mRNA (PMID 27188386)
- [NOG protein co-treated with entinostat co-treated with dorsomorphin co-treated with 4-(5-benzo(1,3)dioxol-5-yl-4-pyridin-2-yl-1H-imidazol-2-yl)benzamide] results in increased expression of ARHGAP9 mRNA (PMID 27188386)
- [LDN 193189 co-treated with 4-(5-benzo(1,3)dioxol-5-yl-4-pyridin-2-yl-1H-imidazol-2-yl)benzamide co-treated with FGF2 protein] results in increased expression of ARHGDIA protein (PMID 37664457)
- [NOG protein co-treated with mercuric bromide co-treated with dorsomorphin co-treated with 4-(5-benzo(1,3)dioxol-5-yl-4-pyridin-2-yl-1H-imidazol-2-yl)benzamide] results in increased expression of ARHGDIB mRNA (PMID 27188386)
- [NOG protein co-treated with Phenylmercuric Acetate co-treated with dorsomorphin co-treated with 4-(5-benzo(1,3)dioxol-5-yl-4-pyridin-2-yl-1H-imidazol-2-yl)benzamide] results in increased expression of ARHGDIB mRNA (PMID 27188386)
- [NOG protein co-treated with Valproic Acid co-treated with dorsomorphin co-treated with 4-(5-benzo(1,3)dioxol-5-yl-4-pyridin-2-yl-1H-imidazol-2-yl)benzamide] results in increased expression of ARHGDIB mRNA (PMID 27188386)
- [NOG protein co-treated with Valproic Acid co-treated with dorsomorphin co-treated with 4-(5-benzo(1,3)dioxol-5-yl-4-pyridin-2-yl-1H-imidazol-2-yl)benzamide] results in decreased expression of ARHGEF2 mRNA (PMID 27188386)
- [NOG protein co-treated with mercuric bromide co-treated with dorsomorphin co-treated with 4-(5-benzo(1,3)dioxol-5-yl-4-pyridin-2-yl-1H-imidazol-2-yl)benzamide] results in decreased expression of ARHGEF25 mRNA (PMID 27188386)
- [NOG protein co-treated with Phenylmercuric Acetate co-treated with dorsomorphin co-treated with 4-(5-benzo(1,3)dioxol-5-yl-4-pyridin-2-yl-1H-imidazol-2-yl)benzamide] results in decreased expression of ARHGEF25 mRNA (PMID 27188386)
- [NOG protein co-treated with Phenylmercuric Acetate co-treated with dorsomorphin co-treated with 4-(5-benzo(1,3)dioxol-5-yl-4-pyridin-2-yl-1H-imidazol-2-yl)benzamide] results in decreased expression of ARHGEF26 mRNA (PMID 27188386)
- [NOG protein co-treated with p-Chloromercuribenzoic Acid co-treated with dorsomorphin co-treated with 4-(5-benzo(1,3)dioxol-5-yl-4-pyridin-2-yl-1H-imidazol-2-yl)benzamide] results in increased expression of ARHGEF28 mRNA (PMID 27188386)
- [NOG protein co-treated with entinostat co-treated with dorsomorphin co-treated with 4-(5-benzo(1,3)dioxol-5-yl-4-pyridin-2-yl-1H-imidazol-2-yl)benzamide] results in increased expression of ARHGEF3 mRNA (PMID 27188386)
- [NOG protein co-treated with Phenylmercuric Acetate co-treated with dorsomorphin co-treated with 4-(5-benzo(1,3)dioxol-5-yl-4-pyridin-2-yl-1H-imidazol-2-yl)benzamide] results in increased expression of ARHGEF3 mRNA (PMID 27188386)
- [NOG protein co-treated with trichostatin A co-treated with dorsomorphin co-treated with 4-(5-benzo(1,3)dioxol-5-yl-4-pyridin-2-yl-1H-imidazol-2-yl)benzamide] results in increased expression of ARHGEF3 mRNA (PMID 27188386)
- [NOG protein co-treated with Valproic Acid co-treated with dorsomorphin co-treated with 4-(5-benzo(1,3)dioxol-5-yl-4-pyridin-2-yl-1H-imidazol-2-yl)benzamide] results in increased expression of ARHGEF3 mRNA (PMID 27188386)
- [NOG protein co-treated with Vorinostat co-treated with dorsomorphin co-treated with 4-(5-benzo(1,3)dioxol-5-yl-4-pyridin-2-yl-1H-imidazol-2-yl)benzamide] results in increased expression of ARHGEF3 mRNA (PMID 27188386)
- [NOG protein co-treated with belinostat co-treated with dorsomorphin co-treated with 4-(5-benzo(1,3)dioxol-5-yl-4-pyridin-2-yl-1H-imidazol-2-yl)benzamide] results in decreased expression of ARHGEF37 mRNA (PMID 27188386)
- [NOG protein co-treated with Phenylmercuric Acetate co-treated with dorsomorphin co-treated with 4-(5-benzo(1,3)dioxol-5-yl-4-pyridin-2-yl-1H-imidazol-2-yl)benzamide] results in decreased expression of ARHGEF4 mRNA (PMID 27188386)
- [NOG protein co-treated with trichostatin A co-treated with dorsomorphin co-treated with 4-(5-benzo(1,3)dioxol-5-yl-4-pyridin-2-yl-1H-imidazol-2-yl)benzamide] results in decreased expression of ARHGEF4 mRNA (PMID 27188386)
- [NOG protein co-treated with Valproic Acid co-treated with dorsomorphin co-treated with 4-(5-benzo(1,3)dioxol-5-yl-4-pyridin-2-yl-1H-imidazol-2-yl)benzamide] results in decreased expression of ARHGEF4 mRNA (PMID 27188386)
- [NOG protein co-treated with Vorinostat co-treated with dorsomorphin co-treated with 4-(5-benzo(1,3)dioxol-5-yl-4-pyridin-2-yl-1H-imidazol-2-yl)benzamide] results in decreased expression of ARHGEF4 mRNA (PMID 27188386)
- [NOG protein co-treated with p-Chloromercuribenzoic Acid co-treated with dorsomorphin co-treated with 4-(5-benzo(1,3)dioxol-5-yl-4-pyridin-2-yl-1H-imidazol-2-yl)benzamide] results in increased expression of ARHGEF40 mRNA (PMID 27188386)
- [NOG protein co-treated with Valproic Acid co-treated with dorsomorphin co-treated with 4-(5-benzo(1,3)dioxol-5-yl-4-pyridin-2-yl-1H-imidazol-2-yl)benzamide] results in decreased expression of ARHGEF40 mRNA (PMID 27188386)
- [NOG protein co-treated with mercuric bromide co-treated with dorsomorphin co-treated with 4-(5-benzo(1,3)dioxol-5-yl-4-pyridin-2-yl-1H-imidazol-2-yl)benzamide] results in decreased expression of ARHGEF9 mRNA (PMID 27188386)
- [NOG protein co-treated with p-Chloromercuribenzoic Acid co-treated with dorsomorphin co-treated with 4-(5-benzo(1,3)dioxol-5-yl-4-pyridin-2-yl-1H-imidazol-2-yl)benzamide] results in decreased expression of ARHGEF9 mRNA (PMID 27188386)
- [NOG protein co-treated with Phenylmercuric Acetate co-treated with dorsomorphin co-treated with 4-(5-benzo(1,3)dioxol-5-yl-4-pyridin-2-yl-1H-imidazol-2-yl)benzamide] results in decreased expression of ARHGEF9 mRNA (PMID 27188386)
- [NOG protein co-treated with methylmercuric chloride co-treated with dorsomorphin co-treated with 4-(5-benzo(1,3)dioxol-5-yl-4-pyridin-2-yl-1H-imidazol-2-yl)benzamide] results in increased expression of ARID1A mRNA (PMID 27188386)
- [NOG protein co-treated with trichostatin A co-treated with dorsomorphin co-treated with 4-(5-benzo(1,3)dioxol-5-yl-4-pyridin-2-yl-1H-imidazol-2-yl)benzamide] results in decreased expression of ARID2 mRNA (PMID 27188386)
- [NOG protein co-treated with Valproic Acid co-treated with dorsomorphin co-treated with 4-(5-benzo(1,3)dioxol-5-yl-4-pyridin-2-yl-1H-imidazol-2-yl)benzamide] results in decreased expression of ARID2 mRNA (PMID 27188386)
- [NOG protein co-treated with Phenylmercuric Acetate co-treated with dorsomorphin co-treated with 4-(5-benzo(1,3)dioxol-5-yl-4-pyridin-2-yl-1H-imidazol-2-yl)benzamide] results in increased expression of ARID3A mRNA (PMID 27188386)
- [LDN 193189 co-treated with 4-(5-benzo(1,3)dioxol-5-yl-4-pyridin-2-yl-1H-imidazol-2-yl)benzamide co-treated with FGF2 protein] results in decreased expression of ARID3B protein (PMID 37664457)
- [NOG protein co-treated with mercuric bromide co-treated with dorsomorphin co-treated with 4-(5-benzo(1,3)dioxol-5-yl-4-pyridin-2-yl-1H-imidazol-2-yl)benzamide] results in increased expression of ARID5B mRNA (PMID 27188386)
- [NOG protein co-treated with Panobinostat co-treated with dorsomorphin co-treated with 4-(5-benzo(1,3)dioxol-5-yl-4-pyridin-2-yl-1H-imidazol-2-yl)benzamide] results in increased expression of ARID5B mRNA (PMID 27188386)
- [NOG protein co-treated with Phenylmercuric Acetate co-treated with dorsomorphin co-treated with 4-(5-benzo(1,3)dioxol-5-yl-4-pyridin-2-yl-1H-imidazol-2-yl)benzamide] results in increased expression of ARID5B mRNA (PMID 27188386)
- [NOG protein co-treated with trichostatin A co-treated with dorsomorphin co-treated with 4-(5-benzo(1,3)dioxol-5-yl-4-pyridin-2-yl-1H-imidazol-2-yl)benzamide] results in increased expression of ARID5B mRNA (PMID 27188386)
- [NOG protein co-treated with Valproic Acid co-treated with dorsomorphin co-treated with 4-(5-benzo(1,3)dioxol-5-yl-4-pyridin-2-yl-1H-imidazol-2-yl)benzamide] results in increased expression of ARID5B mRNA (PMID 27188386)
- [LDN 193189 co-treated with 4-(5-benzo(1,3)dioxol-5-yl-4-pyridin-2-yl-1H-imidazol-2-yl)benzamide co-treated with FGF2 protein] results in increased expression of ARIH1 protein (PMID 37664457)
- [NOG protein co-treated with entinostat co-treated with dorsomorphin co-treated with 4-(5-benzo(1,3)dioxol-5-yl-4-pyridin-2-yl-1H-imidazol-2-yl)benzamide] results in decreased expression of ARK2C mRNA (PMID 27188386)
- [NOG protein co-treated with Phenylmercuric Acetate co-treated with dorsomorphin co-treated with 4-(5-benzo(1,3)dioxol-5-yl-4-pyridin-2-yl-1H-imidazol-2-yl)benzamide] results in decreased expression of ARK2C mRNA (PMID 27188386)
- [NOG protein co-treated with Valproic Acid co-treated with dorsomorphin co-treated with 4-(5-benzo(1,3)dioxol-5-yl-4-pyridin-2-yl-1H-imidazol-2-yl)benzamide] results in increased expression of ARK2N mRNA (PMID 27188386)
- [NOG protein co-treated with p-Chloromercuribenzoic Acid co-treated with dorsomorphin co-treated with 4-(5-benzo(1,3)dioxol-5-yl-4-pyridin-2-yl-1H-imidazol-2-yl)benzamide] results in decreased expression of ARL10 mRNA (PMID 27188386)
- [NOG protein co-treated with Phenylmercuric Acetate co-treated with dorsomorphin co-treated with 4-(5-benzo(1,3)dioxol-5-yl-4-pyridin-2-yl-1H-imidazol-2-yl)benzamide] results in decreased expression of ARL2 mRNA (PMID 27188386)
- [LDN 193189 co-treated with 4-(5-benzo(1,3)dioxol-5-yl-4-pyridin-2-yl-1H-imidazol-2-yl)benzamide co-treated with FGF2 protein] results in increased expression of ARL3 protein (PMID 37664457)
- [NOG protein co-treated with entinostat co-treated with dorsomorphin co-treated with 4-(5-benzo(1,3)dioxol-5-yl-4-pyridin-2-yl-1H-imidazol-2-yl)benzamide] results in decreased expression of ARL3 mRNA (PMID 27188386)
- [NOG protein co-treated with entinostat co-treated with dorsomorphin co-treated with 4-(5-benzo(1,3)dioxol-5-yl-4-pyridin-2-yl-1H-imidazol-2-yl)benzamide] results in decreased expression of ARL4C mRNA (PMID 27188386)
- [NOG protein co-treated with trichostatin A co-treated with dorsomorphin co-treated with 4-(5-benzo(1,3)dioxol-5-yl-4-pyridin-2-yl-1H-imidazol-2-yl)benzamide] results in decreased expression of ARL4C mRNA (PMID 27188386)
- [NOG protein co-treated with Vorinostat co-treated with dorsomorphin co-treated with 4-(5-benzo(1,3)dioxol-5-yl-4-pyridin-2-yl-1H-imidazol-2-yl)benzamide] results in decreased expression of ARL4C mRNA (PMID 27188386)
- [NOG protein co-treated with Valproic Acid co-treated with dorsomorphin co-treated with 4-(5-benzo(1,3)dioxol-5-yl-4-pyridin-2-yl-1H-imidazol-2-yl)benzamide] results in decreased expression of ARL5A mRNA (PMID 27188386)
- [NOG protein co-treated with entinostat co-treated with dorsomorphin co-treated with 4-(5-benzo(1,3)dioxol-5-yl-4-pyridin-2-yl-1H-imidazol-2-yl)benzamide] results in increased expression of ARL5B mRNA (PMID 27188386)
- [LDN 193189 co-treated with 4-(5-benzo(1,3)dioxol-5-yl-4-pyridin-2-yl-1H-imidazol-2-yl)benzamide co-treated with FGF2 protein] results in increased expression of ARL6IP5 protein (PMID 37664457)
- [NOG protein co-treated with Phenylmercuric Acetate co-treated with dorsomorphin co-treated with 4-(5-benzo(1,3)dioxol-5-yl-4-pyridin-2-yl-1H-imidazol-2-yl)benzamide] results in decreased expression of ARL6IP6 mRNA (PMID 27188386)
- [LDN 193189 co-treated with 4-(5-benzo(1,3)dioxol-5-yl-4-pyridin-2-yl-1H-imidazol-2-yl)benzamide co-treated with FGF2 protein] results in increased expression of ARL8B protein (PMID 37664457)
- [NOG protein co-treated with methylmercuric chloride co-treated with dorsomorphin co-treated with 4-(5-benzo(1,3)dioxol-5-yl-4-pyridin-2-yl-1H-imidazol-2-yl)benzamide] results in increased expression of ARL8B mRNA (PMID 27188386)
- [NOG protein co-treated with Phenylmercuric Acetate co-treated with dorsomorphin co-treated with 4-(5-benzo(1,3)dioxol-5-yl-4-pyridin-2-yl-1H-imidazol-2-yl)benzamide] results in increased expression of ARL8B mRNA (PMID 27188386)
- [NOG protein co-treated with Valproic Acid co-treated with dorsomorphin co-treated with 4-(5-benzo(1,3)dioxol-5-yl-4-pyridin-2-yl-1H-imidazol-2-yl)benzamide] results in increased expression of ARL8B mRNA (PMID 27188386)
- [NOG protein co-treated with mercuric bromide co-treated with dorsomorphin co-treated with 4-(5-benzo(1,3)dioxol-5-yl-4-pyridin-2-yl-1H-imidazol-2-yl)benzamide] results in decreased expression of ARL9 mRNA (PMID 27188386)
- [NOG protein co-treated with p-Chloromercuribenzoic Acid co-treated with dorsomorphin co-treated with 4-(5-benzo(1,3)dioxol-5-yl-4-pyridin-2-yl-1H-imidazol-2-yl)benzamide] results in decreased expression of ARL9 mRNA (PMID 27188386)
- [NOG protein co-treated with Phenylmercuric Acetate co-treated with dorsomorphin co-treated with 4-(5-benzo(1,3)dioxol-5-yl-4-pyridin-2-yl-1H-imidazol-2-yl)benzamide] results in decreased expression of ARL9 mRNA (PMID 27188386)
- [LDN 193189 co-treated with 4-(5-benzo(1,3)dioxol-5-yl-4-pyridin-2-yl-1H-imidazol-2-yl)benzamide co-treated with FGF2 protein] results in decreased expression of ARMC6 protein (PMID 37664457)
- [NOG protein co-treated with Phenylmercuric Acetate co-treated with dorsomorphin co-treated with 4-(5-benzo(1,3)dioxol-5-yl-4-pyridin-2-yl-1H-imidazol-2-yl)benzamide] results in decreased expression of ARMC8 mRNA (PMID 27188386)
- [NOG protein co-treated with trichostatin A co-treated with dorsomorphin co-treated with 4-(5-benzo(1,3)dioxol-5-yl-4-pyridin-2-yl-1H-imidazol-2-yl)benzamide] results in decreased expression of ARMC8 mRNA (PMID 27188386)
- [NOG protein co-treated with Valproic Acid co-treated with dorsomorphin co-treated with 4-(5-benzo(1,3)dioxol-5-yl-4-pyridin-2-yl-1H-imidazol-2-yl)benzamide] results in decreased expression of ARMC8 mRNA (PMID 27188386)
- [NOG protein co-treated with Phenylmercuric Acetate co-treated with dorsomorphin co-treated with 4-(5-benzo(1,3)dioxol-5-yl-4-pyridin-2-yl-1H-imidazol-2-yl)benzamide] results in decreased expression of ARMCX1 mRNA (PMID 27188386)
- [LDN 193189 co-treated with 4-(5-benzo(1,3)dioxol-5-yl-4-pyridin-2-yl-1H-imidazol-2-yl)benzamide co-treated with FGF2 protein] results in increased expression of ARMCX3 protein (PMID 37664457)
- [NOG protein co-treated with Phenylmercuric Acetate co-treated with dorsomorphin co-treated with 4-(5-benzo(1,3)dioxol-5-yl-4-pyridin-2-yl-1H-imidazol-2-yl)benzamide] results in increased expression of ARMCX3 mRNA (PMID 27188386)
- [NOG protein co-treated with Valproic Acid co-treated with dorsomorphin co-treated with 4-(5-benzo(1,3)dioxol-5-yl-4-pyridin-2-yl-1H-imidazol-2-yl)benzamide] results in decreased expression of ARMCX4 mRNA (PMID 27188386)
- [NOG protein co-treated with Vorinostat co-treated with dorsomorphin co-treated with 4-(5-benzo(1,3)dioxol-5-yl-4-pyridin-2-yl-1H-imidazol-2-yl)benzamide] results in decreased expression of ARMCX4 mRNA (PMID 27188386)
- [NOG protein co-treated with p-Chloromercuribenzoic Acid co-treated with dorsomorphin co-treated with 4-(5-benzo(1,3)dioxol-5-yl-4-pyridin-2-yl-1H-imidazol-2-yl)benzamide] results in increased expression of ARMH1 mRNA (PMID 27188386)
- [NOG protein co-treated with Panobinostat co-treated with dorsomorphin co-treated with 4-(5-benzo(1,3)dioxol-5-yl-4-pyridin-2-yl-1H-imidazol-2-yl)benzamide] results in decreased expression of ARMH4 mRNA (PMID 27188386)
- [NOG protein co-treated with p-Chloromercuribenzoic Acid co-treated with dorsomorphin co-treated with 4-(5-benzo(1,3)dioxol-5-yl-4-pyridin-2-yl-1H-imidazol-2-yl)benzamide] results in decreased expression of ARMH4 mRNA (PMID 27188386)
- [NOG protein co-treated with Phenylmercuric Acetate co-treated with dorsomorphin co-treated with 4-(5-benzo(1,3)dioxol-5-yl-4-pyridin-2-yl-1H-imidazol-2-yl)benzamide] results in decreased expression of ARMH4 mRNA (PMID 27188386)
- [NOG protein co-treated with trichostatin A co-treated with dorsomorphin co-treated with 4-(5-benzo(1,3)dioxol-5-yl-4-pyridin-2-yl-1H-imidazol-2-yl)benzamide] results in decreased expression of ARMH4 mRNA (PMID 27188386)
- [NOG protein co-treated with Phenylmercuric Acetate co-treated with dorsomorphin co-treated with 4-(5-benzo(1,3)dioxol-5-yl-4-pyridin-2-yl-1H-imidazol-2-yl)benzamide] results in decreased expression of ARNT mRNA (PMID 27188386)
- [NOG protein co-treated with belinostat co-treated with dorsomorphin co-treated with 4-(5-benzo(1,3)dioxol-5-yl-4-pyridin-2-yl-1H-imidazol-2-yl)benzamide] results in decreased expression of ARNT2 mRNA (PMID 27188386)
- [NOG protein co-treated with entinostat co-treated with dorsomorphin co-treated with 4-(5-benzo(1,3)dioxol-5-yl-4-pyridin-2-yl-1H-imidazol-2-yl)benzamide] results in decreased expression of ARNT2 mRNA (PMID 27188386)
- [NOG protein co-treated with Panobinostat co-treated with dorsomorphin co-treated with 4-(5-benzo(1,3)dioxol-5-yl-4-pyridin-2-yl-1H-imidazol-2-yl)benzamide] results in decreased expression of ARNT2 mRNA (PMID 27188386)
- [NOG protein co-treated with trichostatin A co-treated with dorsomorphin co-treated with 4-(5-benzo(1,3)dioxol-5-yl-4-pyridin-2-yl-1H-imidazol-2-yl)benzamide] results in decreased expression of ARNT2 mRNA (PMID 27188386)
- [NOG protein co-treated with Valproic Acid co-treated with dorsomorphin co-treated with 4-(5-benzo(1,3)dioxol-5-yl-4-pyridin-2-yl-1H-imidazol-2-yl)benzamide] results in decreased expression of ARNT2 mRNA (PMID 27188386)
- [NOG protein co-treated with Vorinostat co-treated with dorsomorphin co-treated with 4-(5-benzo(1,3)dioxol-5-yl-4-pyridin-2-yl-1H-imidazol-2-yl)benzamide] results in decreased expression of ARNT2 mRNA (PMID 27188386)
- [LDN 193189 co-treated with 4-(5-benzo(1,3)dioxol-5-yl-4-pyridin-2-yl-1H-imidazol-2-yl)benzamide co-treated with FGF2 protein] results in increased expression of ARPC1A protein (PMID 37664457)
- [LDN 193189 co-treated with 4-(5-benzo(1,3)dioxol-5-yl-4-pyridin-2-yl-1H-imidazol-2-yl)benzamide co-treated with FGF2 protein] results in decreased expression of ARPC1B protein (PMID 37664457)
- [NOG protein co-treated with trichostatin A co-treated with dorsomorphin co-treated with 4-(5-benzo(1,3)dioxol-5-yl-4-pyridin-2-yl-1H-imidazol-2-yl)benzamide] results in increased expression of ARPC1B mRNA (PMID 27188386)
- [NOG protein co-treated with Valproic Acid co-treated with dorsomorphin co-treated with 4-(5-benzo(1,3)dioxol-5-yl-4-pyridin-2-yl-1H-imidazol-2-yl)benzamide] results in increased expression of ARPC1B mRNA (PMID 27188386)
- [LDN 193189 co-treated with 4-(5-benzo(1,3)dioxol-5-yl-4-pyridin-2-yl-1H-imidazol-2-yl)benzamide co-treated with FGF2 protein] results in increased expression of ARPC5 protein (PMID 37664457)
- [NOG protein co-treated with belinostat co-treated with dorsomorphin co-treated with 4-(5-benzo(1,3)dioxol-5-yl-4-pyridin-2-yl-1H-imidazol-2-yl)benzamide] results in increased expression of ARRB1 mRNA (PMID 27188386)
- [NOG protein co-treated with entinostat co-treated with dorsomorphin co-treated with 4-(5-benzo(1,3)dioxol-5-yl-4-pyridin-2-yl-1H-imidazol-2-yl)benzamide] results in increased expression of ARRB1 mRNA (PMID 27188386)
- [NOG protein co-treated with mercuric bromide co-treated with dorsomorphin co-treated with 4-(5-benzo(1,3)dioxol-5-yl-4-pyridin-2-yl-1H-imidazol-2-yl)benzamide] results in increased expression of ARRB1 mRNA (PMID 27188386)
- [NOG protein co-treated with Panobinostat co-treated with dorsomorphin co-treated with 4-(5-benzo(1,3)dioxol-5-yl-4-pyridin-2-yl-1H-imidazol-2-yl)benzamide] results in increased expression of ARRB1 mRNA (PMID 27188386)
- [NOG protein co-treated with Phenylmercuric Acetate co-treated with dorsomorphin co-treated with 4-(5-benzo(1,3)dioxol-5-yl-4-pyridin-2-yl-1H-imidazol-2-yl)benzamide] results in increased expression of ARRB1 mRNA (PMID 27188386)
- [NOG protein co-treated with trichostatin A co-treated with dorsomorphin co-treated with 4-(5-benzo(1,3)dioxol-5-yl-4-pyridin-2-yl-1H-imidazol-2-yl)benzamide] results in increased expression of ARRB1 mRNA (PMID 27188386)
- [NOG protein co-treated with Valproic Acid co-treated with dorsomorphin co-treated with 4-(5-benzo(1,3)dioxol-5-yl-4-pyridin-2-yl-1H-imidazol-2-yl)benzamide] results in increased expression of ARRB1 mRNA (PMID 27188386)
- [NOG protein co-treated with mercuric bromide co-treated with dorsomorphin co-treated with 4-(5-benzo(1,3)dioxol-5-yl-4-pyridin-2-yl-1H-imidazol-2-yl)benzamide] results in decreased expression of ARRDC2 mRNA (PMID 27188386)
- [NOG protein co-treated with Phenylmercuric Acetate co-treated with dorsomorphin co-treated with 4-(5-benzo(1,3)dioxol-5-yl-4-pyridin-2-yl-1H-imidazol-2-yl)benzamide] results in decreased expression of ARRDC2 mRNA (PMID 27188386)
- [NOG protein co-treated with entinostat co-treated with dorsomorphin co-treated with 4-(5-benzo(1,3)dioxol-5-yl-4-pyridin-2-yl-1H-imidazol-2-yl)benzamide] results in decreased expression of ARRDC4 mRNA (PMID 27188386)
- [NOG protein co-treated with Phenylmercuric Acetate co-treated with dorsomorphin co-treated with 4-(5-benzo(1,3)dioxol-5-yl-4-pyridin-2-yl-1H-imidazol-2-yl)benzamide] results in decreased expression of ARRDC4 mRNA (PMID 27188386)
- [LDN 193189 co-treated with 4-(5-benzo(1,3)dioxol-5-yl-4-pyridin-2-yl-1H-imidazol-2-yl)benzamide co-treated with FGF2 protein] results in increased expression of ARSB protein (PMID 37664457)
- [NOG protein co-treated with entinostat co-treated with dorsomorphin co-treated with 4-(5-benzo(1,3)dioxol-5-yl-4-pyridin-2-yl-1H-imidazol-2-yl)benzamide] results in decreased expression of ARSD mRNA (PMID 27188386)
- [NOG protein co-treated with Vorinostat co-treated with dorsomorphin co-treated with 4-(5-benzo(1,3)dioxol-5-yl-4-pyridin-2-yl-1H-imidazol-2-yl)benzamide] results in increased expression of ARSD mRNA (PMID 27188386)
- [NOG protein co-treated with Phenylmercuric Acetate co-treated with dorsomorphin co-treated with 4-(5-benzo(1,3)dioxol-5-yl-4-pyridin-2-yl-1H-imidazol-2-yl)benzamide] results in decreased expression of ARSG mRNA (PMID 27188386)
- [NOG protein co-treated with Valproic Acid co-treated with dorsomorphin co-treated with 4-(5-benzo(1,3)dioxol-5-yl-4-pyridin-2-yl-1H-imidazol-2-yl)benzamide] results in decreased expression of ARSG mRNA (PMID 27188386)
- [NOG protein co-treated with Phenylmercuric Acetate co-treated with dorsomorphin co-treated with 4-(5-benzo(1,3)dioxol-5-yl-4-pyridin-2-yl-1H-imidazol-2-yl)benzamide] results in decreased expression of ART5 mRNA (PMID 27188386)
- [NOG protein co-treated with entinostat co-treated with dorsomorphin co-treated with 4-(5-benzo(1,3)dioxol-5-yl-4-pyridin-2-yl-1H-imidazol-2-yl)benzamide] results in decreased expression of ARX mRNA (PMID 27188386)
- [NOG protein co-treated with mercuric bromide co-treated with dorsomorphin co-treated with 4-(5-benzo(1,3)dioxol-5-yl-4-pyridin-2-yl-1H-imidazol-2-yl)benzamide] results in decreased expression of ARX mRNA (PMID 27188386)
- [NOG protein co-treated with Panobinostat co-treated with dorsomorphin co-treated with 4-(5-benzo(1,3)dioxol-5-yl-4-pyridin-2-yl-1H-imidazol-2-yl)benzamide] results in decreased expression of ARX mRNA (PMID 27188386)
- [NOG protein co-treated with p-Chloromercuribenzoic Acid co-treated with dorsomorphin co-treated with 4-(5-benzo(1,3)dioxol-5-yl-4-pyridin-2-yl-1H-imidazol-2-yl)benzamide] results in decreased expression of ARX mRNA (PMID 27188386)
- [NOG protein co-treated with Phenylmercuric Acetate co-treated with dorsomorphin co-treated with 4-(5-benzo(1,3)dioxol-5-yl-4-pyridin-2-yl-1H-imidazol-2-yl)benzamide] results in decreased expression of ARX mRNA (PMID 27188386)
- [NOG protein co-treated with trichostatin A co-treated with dorsomorphin co-treated with 4-(5-benzo(1,3)dioxol-5-yl-4-pyridin-2-yl-1H-imidazol-2-yl)benzamide] results in decreased expression of ARX mRNA (PMID 27188386)
- [NOG protein co-treated with Valproic Acid co-treated with dorsomorphin co-treated with 4-(5-benzo(1,3)dioxol-5-yl-4-pyridin-2-yl-1H-imidazol-2-yl)benzamide] results in decreased expression of ARX mRNA (PMID 27188386)
- [NOG protein co-treated with Phenylmercuric Acetate co-treated with dorsomorphin co-treated with 4-(5-benzo(1,3)dioxol-5-yl-4-pyridin-2-yl-1H-imidazol-2-yl)benzamide] results in decreased expression of AS3MT mRNA (PMID 27188386)
- [NOG protein co-treated with Valproic Acid co-treated with dorsomorphin co-treated with 4-(5-benzo(1,3)dioxol-5-yl-4-pyridin-2-yl-1H-imidazol-2-yl)benzamide] results in decreased expression of AS3MT mRNA (PMID 27188386)
- [NOG protein co-treated with Phenylmercuric Acetate co-treated with dorsomorphin co-treated with 4-(5-benzo(1,3)dioxol-5-yl-4-pyridin-2-yl-1H-imidazol-2-yl)benzamide] results in increased expression of ASAH1 mRNA (PMID 27188386)
- [NOG protein co-treated with Valproic Acid co-treated with dorsomorphin co-treated with 4-(5-benzo(1,3)dioxol-5-yl-4-pyridin-2-yl-1H-imidazol-2-yl)benzamide] results in decreased expression of ASAH2B mRNA (PMID 27188386)
- [NOG protein co-treated with trichostatin A co-treated with dorsomorphin co-treated with 4-(5-benzo(1,3)dioxol-5-yl-4-pyridin-2-yl-1H-imidazol-2-yl)benzamide] results in increased expression of ASAP1 mRNA (PMID 27188386)
- [NOG protein co-treated with Vorinostat co-treated with dorsomorphin co-treated with 4-(5-benzo(1,3)dioxol-5-yl-4-pyridin-2-yl-1H-imidazol-2-yl)benzamide] results in increased expression of ASAP1 mRNA (PMID 27188386)
- [NOG protein co-treated with trichostatin A co-treated with dorsomorphin co-treated with 4-(5-benzo(1,3)dioxol-5-yl-4-pyridin-2-yl-1H-imidazol-2-yl)benzamide] results in increased expression of ASAP1-IT1 mRNA (PMID 27188386)
- [NOG protein co-treated with Vorinostat co-treated with dorsomorphin co-treated with 4-(5-benzo(1,3)dioxol-5-yl-4-pyridin-2-yl-1H-imidazol-2-yl)benzamide] results in increased expression of ASAP1-IT1 mRNA (PMID 27188386)
- [NOG protein co-treated with Valproic Acid co-treated with dorsomorphin co-treated with 4-(5-benzo(1,3)dioxol-5-yl-4-pyridin-2-yl-1H-imidazol-2-yl)benzamide] results in increased expression of ASAP1-IT2 mRNA (PMID 27188386)
- [NOG protein co-treated with entinostat co-treated with dorsomorphin co-treated with 4-(5-benzo(1,3)dioxol-5-yl-4-pyridin-2-yl-1H-imidazol-2-yl)benzamide] results in increased expression of ASAP3 mRNA (PMID 27188386)
- [NOG protein co-treated with Valproic Acid co-treated with dorsomorphin co-treated with 4-(5-benzo(1,3)dioxol-5-yl-4-pyridin-2-yl-1H-imidazol-2-yl)benzamide] results in increased expression of ASAP3 mRNA (PMID 27188386)
